Activated transcriptional regulatory protein BaeR (Transcriptional regulatory protein BaeR, baeR, UniProt P69228)

Organism: Escherichia coli K-12
Cofactors: Phosphate

Reactions it takes part in:
Transcriptional regulatory protein BaeR => Activated transcriptional regulatory protein BaeR

Function:
Member of the two-component regulatory system BaeS/BaeR which responds to envelope stress (PubMed:12354228). Activates expression of periplasmic chaperone spy in response to spheroplast formation, indole and P pili protein PapG overexpression (PubMed:12354228). Activates the mdtABCD (PubMed:12107133, PubMed:12107134) and probably the CRISPR-Cas casABCDE-ygbT-ygbF operon (PubMed:21255106).